centromere protein R
KEGG ortholog K11510
Symbol: ITGB3BP, CENPR

## Functional classification
* KEGG Orthology (KO) > Brite Hierarchies > Protein families: genetic information processing > Chromosome and associated proteins
* Chromosome and associated proteins > Eukaryotic type > Centromeric chromatin formation proteins > Kinetochore proteins > Centromere proteins

## Genes in model organisms
* Homo sapiens (human): ITGB3BP
* Mus musculus (house mouse): Itgb3bp
* Rattus norvegicus (rat): Itgb3bp

## References
* Okada M et al. The CENP-H-I complex is required for the efficient incorporation of newly synthesized CENP-A into centromeres. Nat Cell Biol 8:446-57 (2006) doi:10.1038/ncb1396
